Type: chemical
Organism: Homo sapiens

Targets:
- [this chemical] down-regulates the activity of HRH1 by chemical inhibition. PMID 7925364

Regulator: cetirizine
Identifier: CHEBI:3561